Fbn
Organism: Mus musculus

Receptors in cell-cell communication lists:
Itga5+Itgb1: listed by Baccin 2020; ecm ligand; curators' verdict: correct; PMID 16988024
Itgav+Itgb3: listed by Baccin 2020; ecm ligand; curators' verdict: correct; PMID 16988024